The central role of C1 inhibitor in various plasma systems.,  Upon contact with negatively charged surfaces factor XII (FXII) is (auto‐) activated to activated factor XIIa (FXIIa)
Hereditary angioedema: Linking complement regulation to the coagulation system. Marcel Levi, et al. Res Pract Thromb Haemost. 2019 Jan;3(1):38-43. PMC6332742, F1

Schematic representation of the central role of C1 inhibitor in various plasma systems., Upon contact with negatively charged surfaces factor XII (FXII) is (auto‐) activated to activated factor XIIa (FXIIa). FXIIa activates the circulating complex of plasma prekallikrein (PK) with high‐molecular‐weight kininogen (HK). FXIIa activates PK to kallikrein (KK), which in turn can activate FXII to generate more FXIIa (positive feedback). Prolylcarboxypeptidase (PRCP) has also been shown to activate PK to KK. FXIIa can activate the classical pathway of complement as well as FXI from the intrinsic pathway of coagulation. KK is able to cleave single chain HK to two‐chain HK (tc‐HK) thereby releasing bradykinin (BK), which causes angioedema. In addition, KK can directly activate plasminogen (Plg) to plasmin (Pl) or indirectly by the activation of urokinase‐type plasminogen activator (u‐PA). C1‐inhibitor (C1‐Inh) occupies central regulatory roles in these processes as it inhibits FXIIa and KK, respectively. In addition it regulates the classical pathway of complement (via C1s/r), coagulation via FXIa and fibrinolysis via plasmin, respectively

Text mining of the figure suggests these Homo sapiens genes: C1S, C1R, PRCP, PLG
